Pathway: glycogen biosynthesis
Organism: Agrobacterium fabrum (strain C58 / ATCC 33970) (Agrobacterium tumefaciens (strain C58))

Class: Glycan biosynthesis

Member: Glycogen synthase 1, gene glgA1 (Atu4075), UniProt P0A3F2, EC 2.4.1.21
  [(1->4)-alpha-D-glucosyl](n) + ADP-alpha-D-glucose = [(1->4)-alpha-D-glucosyl](n+1) + ADP + H(+) [RHEA:18189]
  Function: Synthesizes alpha-1,4-glucan chains using ADP-glucose.
Member: Glycogen synthase 2, gene glgA2 (Atu5285), UniProt Q8UK38, EC 2.4.1.21
  [(1->4)-alpha-D-glucosyl](n) + ADP-alpha-D-glucose = [(1->4)-alpha-D-glucosyl](n+1) + ADP + H(+) [RHEA:18189]
  Function: Synthesizes alpha-1,4-glucan chains using ADP-glucose.
Member: 1,4-alpha-glucan branching enzyme GlgB, gene glgB (Atu4077), UniProt Q8U8L4, EC 2.4.1.18
  Transfers a segment of a (1->4)-alpha-D-glucan chain to a primary hydroxy group in a similar glucan chain.
  Function: Catalyzes the formation of the alpha-1,6-glucosidic linkages in glycogen by scission of a 1,4-alpha-linked oligosaccharide from growing alpha-1,4-glucan chains and the subsequent attachment of the oligosaccharide to the alpha-1,6 position.
  Evidence for the pathway: by sequence model
Member: Glucose-1-phosphate adenylyltransferase, gene glgC (Atu4076), UniProt Q8U8L5, EC 2.7.7.27
  alpha-D-glucose 1-phosphate + ATP + H(+) = ADP-alpha-D-glucose + diphosphate [RHEA:12120]
  Function: Involved in the biosynthesis of ADP-glucose, a building block required for the elongation reactions to produce glycogen. Catalyzes the reaction between ATP and alpha-D-glucose 1-phosphate (G1P) to produce pyrophosphate and ADP-Glc.
  Evidence for the pathway: by sequence model
